N-Acetylmuramoyl-Ala (cpd01923) in ModelSEED biochemistry

formula C14H23N2O9, charge -1, mass 363.0; SMILES CC(=O)N[C@@H]1[C@@H](O[C@H](C)C(=O)N[C@H](C)C(=O)[O-])[C@H](O)[C@@H](CO)O[C@@H]1O; InChIKey ICMUIFDBEVJCQA-GQQBCVOHSA-M

Synonyms: N-Acetyl-D-muramoyl-L-alanine

KEGG C02999; BiGG acmama

Consumed in:
- H2O + N-Acetylmuramoyl-Ala <=> L-Alanine + N-Acetyl-D-muramoate (rxn02875, EC 3.5.1.28)
- H2O + N-Acetylmuramoyl-Ala <=> L-Alanine + N-Acetylmuramate (rxn14346)